Pathway figure: Differential dependency network focused on the KEGG apoptosis pathway ()
Paper: Systems biology: perspectives on multiscale modeling in research on endocrine-related cancers. Robert Clarke, et al. Endocr Relat Cancer. ;26(6):R345-R368. PMC7045974, F2
Automatic matches of the figure's words to Homo sapiens gene names (unchecked): CASP6, FAS, FADD, TRADD, TRAF2, BID, ENDOG, MYD88, NGF, BAD, ATM, BAX

Caption: Differential dependency network focused on the KEGG apoptosis pathway (). Recurrent breast cancers (uniquely featured by red edges) showed the imbalance between apoptosis and survival with only one route into the cell through IL1B-induced inhibition of proapoptotic CASP3. Non-recurrent breast cancer (uniquely featured by green edges) had a cascade of signaling pathways inside the cell that provides the balance between apoptosis and survival. Copyright Kanehisa Laboratories. Reproduced with permission from KEGG.
